Organism: Homo sapiens

Regulation collected from pathway and interaction resources:
Transcription factors without a cited paper, each induces transcription of [this gene product]: ETS1, ETS2 [TFactS]

Intercellular roles and location: ecm, extracellular, ligand, secreted

Target: PSPN
Identifier: O60542
Protein name: Persephin